A drug

Properties
- Formula: C22H36O5
- Exact mass: 380.2563
- Mol weight: 380.52

Efficacy
- Anti-ulcerative, Prostaglandin E1 receptor agonist

Targets
- PTGER1

Pathways of the targets
- Neuroactive ligand-receptor interaction (hsa04080)

Name of this drug: Enisoprost (USAN/INN)
KEGG drug D03999

Classification
- Target-based classification of drugs > G Protein-coupled receptors > Rhodopsin family > Prostaglandin > PTGER1

Comment
- Prostaglandin derivative

Cross-references
- CAS: 81026-63-3
- PubChem: 47205980
- LigandBox: D03999
- NIKKAJI: J348.426B
